MNXR116968: 3beta-hydroxysteroid dehydrogenase

Reaction: NADH + 7alpha,12alpha-dihydroxy-3-oxo-5beta-cholan-24-oate + H(+) = isocholate + NAD(+)
Mass and charge balanced.
Compounds:
- NADH (MNXM10; chebi:57945), C21H27N7O14P2, charge -2, SMILES NC(=O)C1=CN([C@@H]2O[C@H](COP(=O)([O-])OP(=O)([O-])OC[C@H]3O[C@@H](N4C=NC5=C4N=CN=C5N)[C@H](O)[C@@H]3O)[C@@H](O)[C@H]2O)C=CC1
- 7alpha,12alpha-dihydroxy-3-oxo-5beta-cholan-24-oate (MNXM166689; chebi:87736), C24H37O5, charge -1, SMILES C[C@H](CCC(=O)[O-])[C@H]1CC[C@H]2[C@@H]3[C@H](O)C[C@@H]4CC(=O)CC[C@]4(C)[C@H]3C[C@H](O)[C@]12C
- H(+) (MNXM1; mnx:PROTON), H, charge 1, SMILES [H+]
- isocholate (MNXM18754; chebi:87735), C24H39O5, charge -1, SMILES C[C@H](CCC(=O)[O-])[C@H]1CC[C@H]2[C@@H]3[C@H](O)C[C@@H]4C[C@@H](O)CC[C@]4(C)[C@H]3C[C@H](O)[C@]12C
- NAD(+) (MNXM8; chebi:57540), C21H26N7O14P2, charge -1, SMILES NC(=O)C1=CC=C[N+]([C@@H]2O[C@H](COP(=O)([O-])OP(=O)([O-])OC[C@H]3O[C@@H](N4C=NC5=C4N=CN=C5N)[C@H](O)[C@@H]3O)[C@@H](O)[C@H]2O)=C1
EC numbers: 1.1.1.391 (3beta-hydroxycholanate 3-dehydrogenase (NAD(+)))

The same reaction in each source database:
- MetaCyc RXN-11472: isocholate + NAD+ <=> 3-dehydrocholate + NADH + H+
- Rhea 47512: 7alpha,12alpha-dihydroxy-3-oxo-5beta-cholan-24-oate + NADH + H(+) = isocholate + NAD(+)
- ModelSEED rxn21855 (3beta-hydroxysteroid dehydrogenase; RXN-11472.c): NADH + H+ + 3-dehydrocholate = NAD + isocholate
